Laminin

Organism: Homo sapiens

Subunits:
Laminin subunit alpha-2 (LAMA2, UniProt P24043). Binding to cells via a high affinity receptor, laminin is thought to mediate the attachment, migration and organization of cells into tissues during embryonic development by interacting with other extracellular matrix components.
Laminin subunit alpha-3 (LAMA3, UniProt Q16787). Binding to cells via a high affinity receptor, laminin is thought to mediate the attachment, migration and organization of cells into tissues during embryonic development by interacting with other extracellular matrix components.
Laminin subunit alpha-4 (LAMA4, UniProt Q16363). Binding to cells via a high affinity receptor, laminin is thought to mediate the attachment, migration and organization of cells into tissues during embryonic development by interacting with other extracellular matrix components.

Regulation:
Laminin activates (+) Dystroglycan
Laminin activates (+) Cholinergic Receptor
Laminin activates (+) Integrin
Agrin activates (+) Laminin